Pathway figure: Mitophagy pathway
Paper: Mitochondrial Quality Control via Mitochondrial Unfolded Protein Response (mtUPR) in Ageing and Neurodegenerative Diseases. Paula Cilleros-Holgado, et al. Biomolecules. 2023 Dec;13(12). PMC10741690, F2
Candidate Homo sapiens genes, from OCR of the figure and alias matching: OPTN, PINK1, TAX1BP1, AMBRA1, BNIP3, FUNDC1

Caption: Mitophagy pathway. In response to damaged stimuli or through mitophagy enhancer supplementation, cells activate mitophagy. This process can be divided into two different subprocesses depending on the participation of PINK1 and Parkin proteins. In the PINK1/Parkin-dependent cascade, PINK1 at the OMM is activated and phosphorylates Parkin. However, this phosphorylation is not sufficient to recruit Parkin to the OMM. On the contrary, PINK1 phosphorylates ubiquitin, which binds to Parkin, facilitating its recruitment to the mitochondria. Then, Parkin ubiquitinates several proteins on the mitochondrial surface, which are recognized by different receptors such as OPTN, p62, NDP52, TAX1BP1, or NRB1 that, in turn, interact with LC3 present in the autophagosome membrane and stimulate the formation of autophagosome. These autophagosome fuse with lysosomes, leading to the formation of autolysosomes, where mitochondrial degradation occurs. On the other hand, in PINK1/Parkin-independent mitophagy, damaged mitochondria are recognized by other receptors such as AMBRA1, Nix/BNIP3, or FUNDC1 that, as in the previous case, interact with LC3 to form the autophagosome, which again fuses with a lysosome to form the autolysosome, where complete degradation of the mitochondrion take place. Arrow: activation or induction of the subsequent process
